BRCA1-BARD1-UbcH7c complex

Organism: Homo sapiens

Subunits
BRCA1-associated RING domain protein 1 (BARD1, UniProt Q99728), EC 6.3.2.-. Probable E3 ubiquitin-protein ligase. The BRCA1-BARD1 heterodimer specifically mediates the formation of 'Lys-6'-linked polyubiquitin chains and coordinates a diverse range of cellular pathways such as DNA damage repair, ubiquitination and transcriptional regulation to maintain genomic stability. Plays a central role in the control of the cell cycle in response to DNA damage. Acts by mediating ubiquitin E3 ligase activity that is required for its tumor suppressor function. Also forms a heterodimer with CSTF1/CSTF-50 to modulate mRNA processing and RNAP II stability by inhibiting pre-mRNA 3' cleavage.
Breast cancer type 1 susceptibility protein (BRCA1, UniProt P38398), EC 6.3.2.-. E3 ubiquitin-protein ligase that specifically mediates the formation of 'Lys-6'-linked polyubiquitin chains and plays a central role in DNA repair by facilitating cellular responses to DNA damage. It is unclear whether it also mediates the formation of other types of polyubiquitin chains. The E3 ubiquitin-protein ligase activity is required for its tumor suppressor function. The BRCA1-BARD1 heterodimer coordinates a diverse range of cellular pathways such as DNA damage repair, ubiquitination and transcriptional regulation to maintain genomic stability. Regulates centrosomal microtubule nucleation. Required for normal cell cycle progression from G2 to mitosis. Required for appropriate cell cycle arrests after ionizing irradiation in both the S-phase and the G2 phase of the cell cycle. Involved in transcriptional regulation of P21 in response to DNA damage. Required for FANCD2 targeting to sites of DNA damage. May function as a transcriptional regulator. Inhibits lipid synthesis by binding to inactive phosphorylated ACACA and preventing its dephosphorylation. Contributes to homologous recombination repair (HRR) via its direct interaction with PALB2, fine-tunes recombinational repair partly through its modulatory role in the PALB2-dependent loading of BRCA2-RAD51 repair machinery at DNA breaks. Component of the BRCA1-RBBP8 complex which regulates CHEK1 activation and controls cell cycle G2/M checkpoints on DNA damage via BRCA1-mediated ubiquitination of RBBP8.
Ubiquitin-conjugating enzyme E2 L3 (UBE2L3, UniProt P68036), EC 6.3.2.19. Ubiquitin-conjugating enzyme E2 that specifically acts with HECT-type and RBR family E3 ubiquitin-protein ligases. Does not function with most RING-containing E3 ubiquitin-protein ligases because it lacks intrinsic E3-independent reactivity with lysine: in contrast, it has activity with the RBR family E3 enzymes, such as PARK2 and ARIH1, that function like function like RING-HECT hybrids. Accepts ubiquitin from the E1 complex and catalyzes its covalent attachment to other proteins. In vitro catalyzes 'Lys-11'-linked polyubiquitination. Involved in the selective degradation of short-lived and abnormal proteins. Down-regulated during the S-phase it is involved in progression through the cell cycle. Regulates nuclear hormone receptors transcriptional activity. May play a role in myelopoiesis.